Organism: Ralstonia metallidurans CH34
Source: RegPrecise 3
Regulator type: RNA regulatory element
Size: 5 genes in 1 operons
Method: comparative genomics reconstruction; positions are relative to the first gene's start codon

Regulated operons:
- thiC-thiO-thiS-thiG-thiE. Element: GGATGAAACAGGGGT... at -228 (score 66.1). Genes: thiC (Rmet_0162): Phosphomethylpyrimidine synthase; thiO (Rmet_0163): Glycine oxidase ThiO (EC 1.4.3.19); thiS (Rmet_0164): Sulfur carrier protein ThiS; thiG (Rmet_0165): Thiazole synthase; thiE (Rmet_0166): Thiamin-phosphate pyrophosphorylase (EC 2.5.1.3).

Regulon: TPP regulon
Biological process: Thiamine biosynthesis
Effector: Thiamine pyrophosphate
Regulator family: RF00059
Regulog: TPP - Ralstonia
